Text mining of the figure suggests these Homo sapiens genes: MAPK13, PRKD3, MAPK12, PRKCZ, PRKCA, MAPK11, TACR1, PRKCI, PRKCQ, TACR3, MAPK14, MAPK1, MAPK3, PRKCH, PRKCD, PRKCE, PRKCG, NFKB1, PRKCB

Caption: Schematic representation of SP-mediated signaling and activation of the MAPK and MLC20 pathways in lymphatic muscle cells. SP binding to NK1R and/or NK3R activates the MAPK pathway, specifically ERK1/2 and p38, causing an increase in their phosphorylated forms. SP-mediated downstream activation can be blocked by the neurokinin receptor inhibitor NK1R (L703606) and/or NK3R (SB222200) are shown. Activation of p-ERK increases MLC20 phosphorylation, which is diminished upon inhibition of ERK1/2 with PD-98059. Inhibition of p38 phosphorylation does not decrease pMLC20 and may play a role in activation of inflammatory cytokines and chemokines by inflammatory mediators as NF-κB and I-κB. PKC possibly plays an intermediary role in this SP-mediated downstream signaling by activation of ERK-mediated MLC20 phosphorylation, which is abrogated on inhibition with GF109203X. SP signaling may thus be activating parallel contractile and inflammatory pathways by activation of p-ERK and p-38MAPK, respectively. Dashed arrows represent components that have not been directly assessed in this study.
Paper: Substance P activates both contractile and inflammatory pathways in lymphatics through the neurokinin receptors NK1R and NK3R. Sanjukta Chakraborty, et al. Microcirculation. ;18(1):24-35. PMC3058475, F8
Pathway figure: SP-mediated signaling and activation of the MAPK and MLC20 pathways in lymphatic muscle cells
